Organism: Bos taurus
Type: enzyme
EC: 2.4.1.102, 2.4.1.148, 2.4.1.150
General function: Involved in beta-1,3-galactosyl-O-glycosyl-glycoprotein
Specific function: Glycosyltransferase that can synthesize all known mucin beta 6 N-acetylglucosaminides. Mediates core 2 and core 4 O-glycan branching, 2 important steps in mucin-type biosynthesis. Has also I-branching enzyme activity by converting linear into branched poly-N-acetyllactosaminoglycans, leading to introduce the blood group I antigen during embryonic development.

Pathways:
Protein glycosylation; Protein modification

Associated metabolites:
Uridine diphosphate-N-acetylglucosamine

Protein: Beta-1,3-galactosyl-O-glycosyl-glycoprotein beta-1,6-N-acetylglucosaminyltransferase 3 (gene GCNT3, UniProt Q7YQE1, BMDBP01297)